Pathway figure: NFKB and p53 antagonises each others activity
Paper: Chronic inflammation and cancer: potential chemoprevention through nuclear factor kappa B and p53 mutual antagonism. Srabani Pal, et al. J Inflamm (Lond). 2014;11:23-23. PMC4142057, Figure 2
Text mining of the figure suggests these Homo sapiens genes: MDM2, BTRCP1, ATR

Caption: NF-κB and p53 antagonises each others activity. Various mediators involved in the pathways are indicated. In addition, p53 and NF- κB can inhibit each other by direct physical interaction through their multimerization domain. Eventually, the effect of activation NF- κB pathway prevents the activation of p53 pathway and vice versa. The detail is described in the text. The black colored upward arrows adjacent to NF- κB and p53 indicate activation of these transcription factors. MDM2: mouse double mute 2; β-TrCP1: beta transducing repeat containing protein1; ARF: alternate reading frame of INK4/ARF locus; ATR: ATM-Rad3 related; CHK: check point kinase; I κB: inhibitior of kB; IKK: inhibitor of kappaB kinase.
